Febuxostat
Bos taurus, Comparative Toxicogenomics Database, MeSH D000069465

Febuxostat results in decreased activity of protein:
- XDH (PMID 35430257)
